A drug

Properties
Formula: C24H29N7O2. C2H6O4S
Exact mass: 573.2370
Mol weight: 573.67

Efficacy
Antineoplastic, Cyclin-dependent kinase (CDK) inhibitor

Targets
CDK4/6

Pathways of the targets
Cell cycle (hsa04110)
PI3K-Akt signaling pathway (hsa04151)
Pathways in cancer (hsa05200)

Class
Antineoplastic
DG03138  CDK inhibitor

Name of this drug: Palbociclib isethionate (USAN)
KEGG drug D10652

Classification
Anatomical Therapeutic Chemical (ATC) classification > L ANTINEOPLASTIC AND IMMUNOMODULATING AGENTS > L01 ANTINEOPLASTIC AGENTS > L01E PROTEIN KINASE INHIBITORS > L01EF Cyclin-dependent kinase (CDK) inhibitors > L01EF01 Palbociclib
Drug groups > Antineoplastic > DG03138  CDK inhibitor > DG01831  Palbociclib
Target-based classification of drugs > Protein kinases > Serine/threonine kinases > CMGC group > CDK4/6

Comment
ATC code: L01EF01
Chemical structure group: DG01831
Product (DG01831): D10372<JP/US>

Cross-references
CAS: 827022-33-3
PubChem: 254741613
